Igfbp4 (MGI:MGI:96439)
Organism: Mus musculus
Type: Gene Ontology causal activity model

Annotated activities:
- Igfbp4 has insulin-like growth factor binding; input Igf1 [physical interaction: PMID 7679139]
- Igfbp4 acts causally upstream of or within regulation of cell growth [genetic interaction: PMID 16675541]
- Igfbp4 acts causally upstream of or within positive regulation of insulin-like growth factor receptor signaling pathway [genetic interaction: PMID 16675541]
- Igfbp4 acts causally upstream of or within positive regulation of MAPK cascade [genetic interaction: PMID 16675541]
- Igfbp4 acts causally upstream of or within type B pancreatic cell proliferation (occurs in islets of Langerhans; acts on population of type B pancreatic cell) [genetic interaction: PMID 16675541]
- Igfbp4 acts causally upstream of or within regulation of growth [genetic interaction: PMID 16675541]
- Igfbp4 acts causally upstream of or within regulation of glucose metabolic process [genetic interaction: PMID 16675541]
Other statements:
- Igfbp4 (located in extracellular region (part of serum)) [direct assay: PMID 7510770]